Organism: Escherichia coli str. K-12 substr. MG1655
Source: Abasy Atlas
Method: natural decomposition of the regulatory network into locally independent modules

Genes:
- nanA: N-acetylneuraminate lyase
- nanE: predicted N-acetylmannosamine-6-phosphate epimerase
- nanK: N-acetylmannosamine kinase
- nanQ
- nanR: NanR DNA-binding transcriptional dual regulator
- nanT: N-acetylneuraminate:H+ symporter
- nanX
- nanY

Regulatory module: Module M56.24: carbohydrate metabolic process
Enriched processes: carbohydrate metabolic process (GO:0005975, q = 2.1e-02); N-acetylneuraminate catabolic process (GO:0019262, q = 2.6e-06)
